# Fnr regulon

Organism: Shewanella sp MR-4
Source: RegPrecise 3
Regulator type: Transcription factor
Size: 94 genes in 33 operons
Method: comparative genomics reconstruction; positions are relative to the first gene's start codon

Regulated operons:
Operon ydhD
  Site: GTGATGTGAATCAT at -153 (score 4.5)
  ydhD (Shewmr4_1573): Glutaredoxin-related protein
Operon mtrD-mtrE-mtrF
  Site: TTTACCTAGATCAA at -353 (score 4.2)
  mtrD (Shewmr4_2506): Periplasmic decaheme cytochrome c, MtrD
  mtrE (Shewmr4_2507): Outer membrane protein, MtrE
  mtrF (Shewmr4_2508): Decaheme cytochrome c, MtrF
Operon narK
  Site: TTGATTTACATCAA at -75 (score 4.9)
  narK (Shewmr4_2225): Nitrate/nitrite antiporter
Operon cyaB
  Site: TTGATCCAGATCAC at -158 (score 4.6)
  cyaB (Shewmr4_2867): Adenylate cyclase (EC 4.6.1.1)
Operon hupE
  Site: GTGATAAGGATCAA at -91 (score 4.2)
  hupE (Shewmr4_0396): Predicted metal transporter
Operon fdhX2-fdhA2-fdhB2-fdhC2
  Site: CTGTTCTAGATCAA at -182 (score 4.3)
  fdhX2 (Shewmr4_3723): Formate dehydrogenase, subunit or accessory protein
  fdhA2 (Shewmr4_3724): Formate dehydrogenase, major subunit (EC 1.2.1.2)
  fdhB2 (Shewmr4_3725): Formate dehydrogenase, iron-sulfur subunit (EC 1.2.1.2)
  fdhC2 (Shewmr4_3726): Formate dehydrogenase, gamma subunit (EC 1.2.1.2)
Operon nrfA
  Site: TTGATCTAGCGCAA at -104 (score 5)
  nrfA (Shewmr4_0659): Nitrite reductase, cytochrome c(552) (EC 1.7.2.2)
Operon fdhD-SO4502
  Site: TTGAGGTGGATCAT at -183 (score 4.8)
  fdhD (Shewmr4_3714): Formate dehydrogenase chain D (EC 1.2.1.2)
  SO4502 (Shewmr4_3713): Conserved hupothetical protein
Operon cydA-cydB-ybgT
  Site: TTGATTTGAATCAA at -338 (score 4.9)
  cydA (Shewmr4_1239): Cytochrome d ubiquinol oxidase, subunit I (EC 1.10.3.-)
  cydB (Shewmr4_1240): Cytochrome d ubiquinol oxidase, subunit II (EC 1.10.3.-)
  ybgT (Shewmr4_1241): Cyd operon protein YbgT
Operon napE2-napD2-napA2-napB2-napC2
  Site: ATGATCTGGATCAA at -164 (score 5.4)
  napE2 (Shewmr4_1840): Periplasmic nitrate reductase component NapE
  napD2 (Shewmr4_1841): Periplasmic nitrate reductase component NapD
  napA2 (Shewmr4_1842): Periplasmic nitrate reductase precursor (EC 1.7.99.4)
  napB2 (Shewmr4_1843): Nitrate reductase cytochrome c550-type subunit
  napC2 (Shewmr4_1844): Cytochrome c-type protein NapC
Operon coxB-coxA-coxZ-coxC
  Site: GTGATCTTGATCAA at -314 (score 4.9)
  coxB (Shewmr4_3791): Cytochrome c oxidase, polypeptide II (EC 1.9.3.1)
  coxA (Shewmr4_3792): Cytochrome c oxidase, polypeptide I (EC 1.9.3.1)
  coxZ (Shewmr4_3793): Cytochrome c oxidase biogenesis protein, predicted copper delivery
  coxC (Shewmr4_3794): Cytochrome c oxidase, polypeptide III (EC 1.9.3.1)
Operon gltP
  Site: GTGATATAGATCAT at -122 (score 4.7)
  gltP (Shewmr4_0764): Sodium/glutamate symport protein
Operon ompW
  Site: TTGATTTGGATCAA at -103 (score 5.2)
  ompW (Shewmr4_2601): Outer membrane protein W precursor
Operon narQ-narP
  Site: TTGCGCTAGATCAA at -135 (score 4.9)
  narQ (Shewmr4_0658): Nitrate/nitrite sensor protein NarQ (EC 2.7.3.-)
  narP (Shewmr4_0657): Nitrate/nitrite response regulator protein NarP, LuxR family
Operon etfD
  Site: TTGATCCGCTTCAA at -202 (score 4.3)
  etfD (Shewmr4_0272): Electron transfer flavoprotein-ubiquinone oxidoreductase (EC 1.5.5.1)
Operon narX-narL
  Site: TTGATGTAAATCAA at -341 (score 5.1)
  narX (Shewmr4_2224): Nitrate/nitrite sensor protein NarX (EC 2.7.3.-)
  narL (Shewmr4_2223): Nitrate/nitrite response regulator protein NarL, LuxR family
Operon nrfX-nrfB-nrfC-nrfD
  Site: GTGATCTATGTCAA at -95 (score 4.2)
  nrfX (Shewmr4_3765): Nitrite reductase, predicted component
  nrfB (Shewmr4_3764): Nitrite reductase, subunit B
  nrfC (Shewmr4_3763): Nitrite reductase, 4Fe-4S ferredoxin subunit
  nrfD (Shewmr4_3762): Nitrite reductase, cytochrome c subunit
Operon bfr2-bfr1
  Site: TTGATTTAGATCAA at -42 (score 5.3)
  bfr2 (Shewmr4_0944): Bacterioferritin
  bfr1 (Shewmr4_0945): Bacterioferritin
Operon nqrA1-nqrB1-nqrC1-nqrD1-nqrE1-nqrF1
  Site: TTGATGTGAATCTA at -145 (score 4.5)
  nqrA1 (Shewmr4_0748): Na(+)-translocating NADH-quinone reductase, subunit A (EC 1.6.5.-)
  nqrB1 (Shewmr4_0749): Na(+)-translocating NADH-quinone reductase, subunit B (EC 1.6.5.-)
  nqrC1 (Shewmr4_0750): Na(+)-translocating NADH-quinone reductase, subunit C (EC 1.6.5.-)
  nqrD1 (Shewmr4_0751): Na(+)-translocating NADH-quinone reductase, subunit D (EC 1.6.5.-)
  nqrE1 (Shewmr4_0752): Na(+)-translocating NADH-quinone reductase, subunit E (EC 1.6.5.-)
  nqrF1 (Shewmr4_0753): Na(+)-translocating NADH-quinone reductase, subunit F (EC 1.6.5.-)
Operon napD-napA-napG-napH-napB
  Site: TTGATCCCGATCGA at -145 (score 4.2)
  napD (Shewmr4_0705): Periplasmic nitrate reductase component NapD
  napA (Shewmr4_0704): Periplasmic nitrate reductase precursor (EC 1.7.99.4)
  napG (Shewmr4_0703): Periplasmic nitrate reductase, ferredoxin-type protein NapG
  napH (Shewmr4_0702): Polyferredoxin NapH (periplasmic nitrate reductase)
  napB (Shewmr4_0701): Nitrate reductase cytochrome c550-type subunit
Operon uspE
  Site: TTGATCTAGAACAA at -72 (score 4.9)
  uspE (Shewmr4_2015): Universal stress protein E
Operon ccoN-ccoO-ccoQ-ccoP-ccoH-ccoI-ccoS-ccoX-fnr
  Sites: TTGATCTAGATCAA at -210 (score 5.6); TTGACATGGCTCAA at -167 (score 4.2)
  ccoN (Shewmr4_2006): Cytochrome c oxidase, cbb3-type, subunit CcoN (EC 1.9.3.1)
  ccoO (Shewmr4_2007): Cytochrome c oxidase, cbb3-type, subunit CcoO (EC 1.9.3.1)
  ccoQ (Shewmr4_2008): Cytochrome c oxidase, cbb3-type, subunit CcoQ (EC 1.9.3.1)
  ccoP (Shewmr4_2009): Cytochrome c oxidase, cbb3-type, subunit CcoP (EC 1.9.3.1)
  ccoH (Shewmr4_2010): Cytochrome c oxidase, cbb3-type, biogenesis protein CcoH
  ccoI (Shewmr4_2011): Cytochrome c oxidase, maturation protein CcoI; Copper-translocating P-type ATPase (EC 3.6.3.4)
  ccoS (Shewmr4_2012): Cytochrome c oxidase, maturation protein CcoS, involved in heme b insertion
  ccoX (Shewmr4_2013): Cytochrome c oxidase, cbb3-type, predicted component
  fnr (Shewmr4_2014): Anaerobic metabolism transcriptional regulator Fnr, Fnr family
Operon lldP-dld
  Site: ATGATCTAGATCAT at -177 (score 5.3)
  lldP (Shewmr4_2734): L-lactate permease
  dld (Shewmr4_2735): Predicted lactate dehydrogenase, Fe-S protein, FAD/FMN-containing
Operon hmp
  Site: TTGATCCAAATCAA at -68 (score 5)
  hmp (Shewmr4_2996): Nitric oxide dioxygenase (EC 1.14.12.17)
Operon hyaA-hyaB-hyaC-hyaD-hyaE-hyaF
  Sites: TAGATCTGCATCAT at -162 (score 4.3); TTGATATGCATCAA at -102 (score 4.8)
  hyaA (Shewmr4_1822): Ni/Fe-hydrogenase, small chain precursor (EC 1.12.5.1)
  hyaB (Shewmr4_1821): Ni/Fe-hydrogenase, large chain (EC 1.12.5.1)
  hyaC (Shewmr4_1820): Ni/Fe hydrogenase, cytochrome b subunit (EC 1.12.5.1)
  hyaD (Shewmr4_1819): Ni/Fe hydrogenase, maturation protease (EC 1.12.5.1)
  hyaE (Shewmr4_1818): Ni/Fe hydrogenase, predicted component (EC 1.12.5.1)
  hyaF (Shewmr4_1817): Ni/Fe hydrogenase, metallocenter assembly protein (EC 1.12.5.1)
Operon Sama_2599
  Site: TTGATTTACATCAC at -82 (score 4.3)
  Sama_2599 (Shewmr4_1948): Predicted lipoprotein
Operon nrdD-nrdG
  Site: ATGATCTGGATCAT at -121 (score 5.2)
  nrdD (Shewmr4_2441): Ribonucleotide reductase of class III (anaerobic), large subunit (EC 1.17.4.2)
  nrdG (Shewmr4_2440): Ribonucleotide reductase of class III (anaerobic), activating protein (EC 1.97.1.4)
Operon feoA-feoB
  Site: TTGATCTAGGTAAA at -87 (score 4.3)
  feoA (Shewmr4_2505): Ferrous iron transport protein A
  feoB (Shewmr4_2504): Ferrous iron transport protein B
Operon SO0579
  Site: TTGATATAAATCAA at -154 (score 4.9)
  SO0579 (Shewmr4_0579): Predicted serine/threonine protein kinase
Operon frdC1-frdA-frdB
  Site: TTGATCTAACTCAG at -103 (score 4.3)
  frdC1 (Shewmr4_0403): Fumarate reductase, cytochrome b subunit
  frdA (Shewmr4_0404): Fumarate reductase, flavoprotein subunit
  frdB (Shewmr4_0405): Fumarate reductase, iron-sulfur protein (EC 1.3.99.1)
Operon moaA-moaC-moaD-moaE-modA-modB-modC
  Site: TTGAAGCGGATCAA at -152 (score 4.7)
  moaA (Shewmr4_0273): Molybdenum cofactor biosynthesis protein MoaA
  moaC (Shewmr4_0274): Molybdenum cofactor biosynthesis protein MoaC
  moaD (Shewmr4_0275): Molybdenum cofactor biosynthesis protein D
  moaE (Shewmr4_0276): Molybdenum cofactor biosynthesis protein MoaE
  modA (Shewmr4_0277): Molybdenum ABC transporter, substrate-binding protein (TC 3.A.1.8.1)
  modB (Shewmr4_0278): Molybdenum ABC transporter, permease protein (TC 3.A.1.8.1)
  modC (Shewmr4_0279): Molybdenum ABC transporter, ATP-binding protein (TC 3.A.1.8.1)
Operon aer
  Site: GTGAGCTTAATCAA at -80 (score 4.2)
  aer (Shewmr4_1149): Aerotaxis sensor receptor protein
Operon SO4504-SO4505-SO4506-SO4507-fdhX-fdhA1-fdhB1-fdhC1
  Site: ATGATCCACCTCAA at -127 (score 4.5)
  SO4504 (Shewmr4_3715): Conserved hypothetical protein
  SO4505 (Shewmr4_3716): Predicted formate dehydrogenase associated protein
  SO4506 (Shewmr4_3717): Predicted iron-sulfur cluster-binding protein
  SO4507 (Shewmr4_3718): Predicted formate dehydrogenase-specific chaperone
  fdhX (Shewmr4_3719): Formate dehydrogenase subunit or accessory protein
  fdhA1 (Shewmr4_3720): Formate dehydrogenase, major subunit (EC 1.2.1.2)
  fdhB1 (Shewmr4_3721): Formate dehydrogenase, iron-sulfur subunit (EC 1.2.1.2)
  fdhC1 (Shewmr4_3722): Formate dehydrogenase, gamma subunit

Biological process: Anaerobic metabolism
Effector: Oxygen
Regulator family: CRP
Regulator locus tag: Shewmr4_2014
Regulog: Fnr - Shewanellaceae
